Selenocysteinyl-tRNA(Sec) biosynthesis in Acetivibrio thermocellus (strain ATCC 27405 / DSM 1237 / JCM 9322 / NBRC 103400 / NCIMB 10682 / NRRL B-4536 / VPI 7372) (Clostridium thermocellum)

Class: Aminoacyl-tRNA biosynthesis

Sub-pathway: L-seryl-tRNA(Sec) from L-serine and tRNA(Sec)
Step 1 of 1: Serine--tRNA ligase, gene serS (Cthe_2381), UniProt A3DI04, EC 6.1.1.11
  tRNA(Ser) + L-serine + ATP = L-seryl-tRNA(Ser) + AMP + diphosphate + H(+) [RHEA:12292]
  tRNA(Sec) + L-serine + ATP = L-seryl-tRNA(Sec) + AMP + diphosphate + H(+) [RHEA:42580]
  Location: Cytoplasm
  Evidence for the pathway: by sequence model
